One subsystem of Curated model of A. baumannii ATCC 19606 (BioModels MODEL2406250008), a genome-scale metabolic model of Acinetobacter baumannii ATCC 19606 = CIP 70.34 = JCM 6841: 3 reactions and 4 genes.

1. chorismate hydroxymutase, EC 5.4.4.2
   Chorismate <=> Isochorismate  (cytoplasm)
   Genes: PROKKA_02179

2. Isochorismate pyruvate-hydrolase, EC 3.3.2.1
   H2O + Isochorismate <=> Pyruvate + (2S,3S)-2,3-Dihydro-2,3-dihydroxybenzoate  (cytoplasm)
   Genes: PROKKA_02172 and PROKKA_02919

3. 2,3-dihydro-2,3-dihydroxybenzoate:NAD+ oxidoreductase, EC 1.3.1.28
   NAD+ + (2S,3S)-2,3-Dihydro-2,3-dihydroxybenzoate <=> NADH + H+ + 2,3-Dihydroxybenzoate  (cytoplasm)
   Genes: PROKKA_02920

Genes: PROKKA_02920, PROKKA_02179, PROKKA_02172, PROKKA_02919

Subsystem: Biosynthesis of siderophore group nonribosomal peptides